UDP-N-acetyl-alpha-D-glucosamine biosynthesis in Clostridium tetani (strain Massachusetts / E88)

Class: Nucleotide-sugar biosynthesis

Sub-pathway: N-acetyl-alpha-D-glucosamine 1-phosphate from alpha-D-glucosamine 6-phosphate (route II)
Step 2 of 2: Bifunctional protein GlmU, gene glmU (CTC_00187), UniProt Q899I9, EC 2.7.7.23, 2.3.1.157
  alpha-D-glucosamine 1-phosphate + acetyl-CoA = N-acetyl-alpha-D-glucosamine 1-phosphate + CoA + H(+) [RHEA:13725]
  N-acetyl-alpha-D-glucosamine 1-phosphate + UTP + H(+) = UDP-N-acetyl-alpha-D-glucosamine + diphosphate [RHEA:13509]
  Cofactors: Mg(2+)
  Location: Cytoplasm
  Function: Catalyzes the last two sequential reactions in the de novo biosynthetic pathway for UDP-N-acetylglucosamine (UDP-GlcNAc). The C-terminal domain catalyzes the transfer of acetyl group from acetyl coenzyme A to glucosamine-1-phosphate (GlcN-1-P) to produce N-acetylglucosamine-1-phosphate (GlcNAc-1-P), which is converted into UDP-GlcNAc by the transfer of uridine 5-monophosphate (from uridine 5-triphosphate), a reaction catalyzed by the N-terminal domain.
  Evidence for the pathway: by sequence model

Sub-pathway: UDP-N-acetyl-alpha-D-glucosamine from N-acetyl-alpha-D-glucosamine 1-phosphate
Step 1 of 1: Bifunctional protein GlmU, gene glmU (CTC_00187), UniProt Q899I9, EC 2.7.7.23, 2.3.1.157
  alpha-D-glucosamine 1-phosphate + acetyl-CoA = N-acetyl-alpha-D-glucosamine 1-phosphate + CoA + H(+) [RHEA:13725]
  N-acetyl-alpha-D-glucosamine 1-phosphate + UTP + H(+) = UDP-N-acetyl-alpha-D-glucosamine + diphosphate [RHEA:13509]
  Cofactors: Mg(2+)
  Location: Cytoplasm
  Function: Catalyzes the last two sequential reactions in the de novo biosynthetic pathway for UDP-N-acetylglucosamine (UDP-GlcNAc). The C-terminal domain catalyzes the transfer of acetyl group from acetyl coenzyme A to glucosamine-1-phosphate (GlcN-1-P) to produce N-acetylglucosamine-1-phosphate (GlcNAc-1-P), which is converted into UDP-GlcNAc by the transfer of uridine 5-monophosphate (from uridine 5-triphosphate), a reaction catalyzed by the N-terminal domain.
  Evidence for the pathway: by sequence model
